4-amino-4-deoxy-L-arabinose (L-Ara4N) transferase (Undecaprenyl phosphate-alpha-4-amino-4-deoxy-L-arabinose arabinosyl transferase, arnT, UniProt P76473)

Organism: Escherichia coli K-12
EC: 2.4.2.43

Reactions catalysed:
2 4-Amino-4-deoxy-α-L-arabinopyranosyl di-trans,octa-cis-undecaprenyl phosphate + (KDO)2-lipid A => 2 di-trans,octa-cis-undecaprenyl diphosphate + L-Ara4N-modified KDO2-Lipid A

Function:
Involved in transferase activity, transferring pentosyl groups. Catalyzes the transfer of the L-Ara4N moiety of the glycolipid undecaprenyl phosphate-alpha-L-Ara4N to lipid A. The modified arabinose is attached to lipid A and is required for resistance to polymyxin and cationic antimicrobial peptides.